Main apoptotic pathways
Involvement of Metabolic Lipid Mediators in the Regulation of Apoptosis. Piotr Wójcik, et al. Biomolecules. 2020 Mar;10(3):402. PMC7175142, F1

The main apoptotic pathways. Three main pathways are involved in apoptosis. Some molecules that regulate apoptosis may act as apoptosis activators (red) or repressors (green font). Abnormal proteins (AP) activate ER stress induced apoptotic pathway (blue) whereas death ligands attach to death receptors, which activates receptor pathway (grey). These two pathways may activate mitochondrial pathway (yellow) by the action of so-called molecular link-tBid protein. Nevertheless, mitochondrial pathway may be also activated independently.

Automatic matches of the figure's words to Homo sapiens gene names (unchecked): XBP1, BID, BCL2, ATF6, TRADD, FADD
